Organism: Homo sapiens
Source: DGIdb, category

Members (1028):
1. ABCB1, ABCC3, ABI1, ABL1, ABL2, ABRAXAS1, ACKR3, ACSL3, ACSL6, ACTA2, ACTB, ACVR1B, ADGRA2, AFDN, AFF1, AFF3, AFF4, AJUBA, AKAP9, AKT1, AKT2, AKT3, ALDH2, ALK, ALOX12B, AMER1, APC, APH1A, APLNR, APOB, AR, ARAF, ARFRP1, ARHGAP26, ARHGAP35, ARHGEF12, ARID1A, ARID1B, ARID2, ARID5B, ARNT, ASMTL, ASNS, ASPSCR1, ASXL1, ASXL2, ATF1, ATG5, ATIC, ATM
2. ATP1A1, ATP2B3, ATP7B, ATR, ATRX, AURKA, AURKB, AXIN1, AXIN2, AXL, B2M, BAP1, BARD1, BBC3, BCL10, BCL11A, BCL11B, BCL2, BCL2L1, BCL2L11, BCL2L2, BCL3, BCL6, BCL7A, BCL9, BCLAF1, BCOR, BCORL1, BCR, BIRC3, BLM, BMPR1A, BRAF, BRCA1, BRCA2, BRD3, BRD4, BRIP1, BRSK1, BTG1, BTG2, BTK, BTLA, BUB1B, C3orf70, C8orf34, CACNA1D, CAD, CALR, CAMTA1
3. CANT1, CARD11, CARS1, CASP8, CASR, CBFA2T3, CBFB, CBL, CBLB, CBLC, CBR3, CCDC6, CCN6, CCNB1IP1, CCND1, CCND2, CCND3, CCNE1, CCT6B, CD19, CD22, CD274, CD276, CD36, CD40, CD58, CD70, CD74, CD79A, CD79B, CDC73, CDH1, CDH11, CDK12, CDK2, CDK4, CDK6, CDK8, CDKN1A, CDKN1B, CDKN1C, CDKN2A, CDKN2B, CDKN2C, CDX2, CEBPA, CEP43, CEP57, CFTR, CHCHD7
4. CHD2, CHD4, CHEK1, CHEK2, CHIC2, CHN1, CIC, CIITA, CILK1, CKS1B, CLP1, CLTC, CLTCL1, CNBP, CNOT3, CNTRL, COL1A1, COP1, COPB1, COX6C, CPS1, CREB1, CREB3L1, CREB3L2, CREBBP, CRKL, CRLF2, CRTC1, CRTC3, CSF1, CSF1R, CSF3R, CTC1, CTCF, CTLA4, CTNNA1, CTNNB1, CTRC, CUL3, CUL4A, CUX1, CXCR4, CYLD, CYP17A1, CYP1B1, CYP2D6, CYP3A5, DAXX, DCUN1D1, DDB2
5. DDIT3, DDR1, DDR2, DDX10, DDX3X, DDX5, DDX6, DEK, DICER1, DIS3, DIS3L2, DKC1, DNM2, DNMT1, DNMT3A, DNMT3B, DOT1L, DPYD, DTX1, DUSP2, DUSP22, DUSP9, DYNC2H1, E2F3, EBF1, ECT2L, EED, EGF, EGFL7, EGFR, EGLN1, EIF1AX, EIF4A2, ELF3, ELF4, ELK4, ELL, ELN, ELOC, ELP2, EML4, EMSY, ENG, EP300, EPCAM, EPHA2, EPHA3, EPHA5, EPHA7, EPHB1
6. EPHB2, EPHB4, EPOR, EPS15, ERBB2, ERBB3, ERBB4, ERC1, ERCC1, ERCC2, ERCC3, ERCC4, ERCC5, ERCC6, ERG, ERRFI1, ESR1, ETS1, ETS2, ETV1, ETV4, ETV5, ETV6, EWSR1, EXOSC6, EXT1, EXT2, EZH2, EZR, FAF1, FANCA, FANCB, FANCC, FANCD2, FANCE, FANCF, FANCG, FANCI, FANCL, FANCM, FAS, FAT1, FBXO11, FBXO31, FBXW7, FCGR2A, FCGR2B, FCGR3A, FCRL4, FDPS
7. FEV, FGF1, FGF10, FGF12, FGF14, FGF19, FGF2, FGF23, FGF3, FGF4, FGF5, FGF6, FGF7, FGF8, FGF9, FGFR1, FGFR2, FGFR3, FGFR4, FGR, FH, FHIT, FIP1L1, FLCN, FLI1, FLT1, FLT3, FLT4, FLYWCH1, FNBP1, FNTB, FOXA1, FOXL2, FOXO1, FOXO3, FOXO4, FOXP1, FOXQ1, FRS2, FSTL3, FUBP1, FUS, G6PD, GABRA6, GADD45B, GALNT12, GAS7, GATA1, GATA2, GATA3
8. GATA4, GATA6, GEN1, GID4, GLI1, GMPS, GNA11, GNA12, GNA13, GNAQ, GNAS, GOLGA5, GOPC, GPC3, GPHN, GPS2, GREM1, GRIN2A, GRM3, GSK3B, GSTP1, GTSE1, H1-2, H1-3, H1-4, H2AC15, H2AC6, H2BC11, H2BC12, H2BC17, H2BC5, H2BC7, H3-3A, H3-5, H3C11, H4C4, HAS3, HAVCR2, HDAC1, HDAC2, HDAC4, HDAC7, HERPUD1, HEY1, HGF, HIF1A, HIP1, HLA-A, HLA-B, HLA-C
9. HLA-DMA, HLA-DMB, HLA-DOA, HLA-DOB, HLA-DPA1, HLA-DPB1, HLA-DQA1, HLA-DQA2, HLA-DQB1, HLA-DQB2, HLA-DRA, HLA-DRB1, HLA-DRB5, HLA-E, HLA-F, HLA-G, HLF, HMGA1, HMGA2, HMGN2P46, HNF1A, HNF1B, HNRNPA2B1, HOOK3, HOXA11, HOXA13, HOXA3, HOXA9, HOXB13, HOXC11, HOXC13, HOXD11, HOXD13, HRAS, HSD3B1, HSP90AA1, HSP90AB1, HSPH1, ICOSLG, ID3, IDH1, IDH2, IDO1, IFIT1, IFIT2, IFIT3, IFNAR1, IFNAR2, IFNGR1, IFNGR2
10. IFNL3, IGF1, IGF1R, IGF2, IKBKE, IKZF1, IKZF2, IKZF3, IL10, IL10RA, IL15, IL2, IL21R, IL2RA, IL3, IL6R, IL6ST, IL7R, ING1, INHBA, INPP4A, INPP4B, INPP5D, INSR, INSRR, IRF1, IRF2, IRF4, IRF8, IRS1, IRS2, ITK, ITPKB, JAK1, JAK2, JAK3, JARID2, JAZF1, JUN, KAT6A, KAT6B, KCNJ5, KDM2B, KDM4C, KDM5A, KDM5C, KDM6A, KDR, KDSR, KEAP1
11. KEL, KIAA1549, KIF1B, KIF5B, KIT, KLF4, KLHL6, KLK2, KLLN, KMT2A, KMT2B, KMT2C, KMT2D, KNL1, KNSTRN, KRAS, KTN1, LAG3, LASP1, LATS1, LATS2, LCK, LCP1, LDLR, LEF1, LGR5, LHFPL6, LIFR, LMNA, LMO1, LMO2, LPP, LRIG3, LRP1B, LRRK2, LTK, LYL1, LYN, LZTR1, MAD2L2, MAF, MAFB, MAGED1, MAGOH, MALT1, MAML2, MAP2K1, MAP2K2, MAP2K4, MAP3K1
12. MAP3K13, MAP3K14, MAP3K6, MAP3K7, MAPK1, MAST1, MAST2, MAX, MC1R, MCL1, MDC1, MDM2, MDM4, MDS2, MECOM, MED12, MEF2B, MEF2C, MEN1, MERTK, MET, MGMT, MIB1, MITF, MKI67, MKNK1, MLF1, MLH1, MLH3, MLLT1, MLLT10, MLLT11, MLLT3, MLLT6, MN1, MNX1, MPL, MRE11, MRTFA, MS4A1, MSH2, MSH3, MSH6, MSI2, MSMB, MSN, MST1R, MTAP, MTCP1, MTHFR
13. MTOR, MTRR, MUC1, MUSK, MUTYH, MYB, MYBL1, MYC, MYCL, MYCN, MYD88, MYH11, MYH9, MYO18A, MYOD1, NACA, NBEAP1, NBN, NCKIPSD, NCOA1, NCOA2, NCOA4, NCOR1, NCOR2, NCSTN, NDRG1, NF1, NF2, NFE2L2, NFIB, NFKB2, NFKBIA, NHP2, NIN, NKX2-1, NKX3-1, NOD1, NONO, NOP10, NOTCH1, NOTCH2, NOTCH3, NOTCH4, NPM1, NQO1, NR4A3, NRAS, NRG1, NSD1, NSD2
14. NSD3, NT5C2, NTHL1, NTRK1, NTRK2, NTRK3, NUDT15, NUMA1, NUMBL, NUP214, NUP93, NUP98, NUTM1, NUTM2A, NUTM2B, OLIG2, OMD, P2RY8, PAFAH1B2, PAG1, PAK1, PAK3, PAK5, PALB2, PALLD, PARP1, PARP2, PARP3, PASK, PATZ1, PAX3, PAX5, PAX7, PAX8, PBRM1, PBX1, PC, PCBP1, PCLO, PCM1, PCSK7, PDCD1, PDCD11, PDCD1LG2, PDE4DIP, PDGFB, PDGFRA, PDGFRB, PDK1, PDPK1
15. PER1, PHF1, PHF6, PHOX2B, PIAS4, PICALM, PIK3C2B, PIK3C2G, PIK3C3, PIK3CA, PIK3CB, PIK3CD, PIK3CG, PIK3R1, PIK3R2, PIK3R3, PIM1, PKN1, PLAG1, PLCG2, PLK2, PMAIP1, PML, PMS1, PMS2, PNRC1, POLD1, POLE, POLH, POT1, POU2AF1, POU2F2, POU5F1, PPARG, PPP1CB, PPP1R15A, PPP2R1A, PPP2R2A, PPP6C, PRCC, PRDM1, PRDM16, PREX2, PRF1, PRKACA, PRKACB, PRKAR1A, PRKCA, PRKCB, PRKCI
16. PRKDC, PRKN, PRRX1, PRSS1, PRSS8, PSIP1, PTCH1, PTCH2, PTEN, PTK7, PTPN11, PTPN13, PTPN2, PTPN22, PTPN6, PTPRC, PTPRD, PTPRO, PTPRS, PTPRT, QKI, RABEP1, RAC1, RAD21, RAD50, RAD51, RAD51B, RAD51C, RAD51D, RAD52, RAD54L, RAF1, RALGDS, RANBP17, RANBP2, RAP1GDS1, RARA, RASA1, RASGEF1A, RB1, RBM10, RBM15, RECQL4, REL, RELA, RELN, RET, RHEB, RHOA, RHOH
17. RICTOR, RINT1, RIT1, RMI2, RNF139, RNF213, RNF43, ROS1, RPL10, RPL22, RPL5, RPN1, RPS15, RPS6KA4, RPS6KB1, RPS6KB2, RPTOR, RSF1, RSPO2, RSPO3, RUNX1, RUNX1T1, RUNX2, RXRA, RYBP, S1PR2, SBDS, SCG5, SDC4, SDHA, SDHAF2, SDHB, SDHC, SDHD, SEC23B, SEC31A, SEMA3C, SEPTIN5, SEPTIN6, SEPTIN9, SERP2, SET, SETBP1, SETD2, SF3B1, SFPQ, SGK1, SH2B3, SH2D1A, SH3GL1
18. SHQ1, SLC1A2, SLC26A3, SLC34A2, SLC45A3, SLC47A2, SLC49A4, SLIT2, SLX4, SMAD2, SMAD3, SMAD4, SMARCA1, SMARCA4, SMARCB1, SMARCD1, SMARCE1, SMC1A, SMC3, SMO, SNCAIP, SNX29, SOCS1, SOCS2, SOCS3, SOD2, SOX10, SOX17, SOX2, SOX9, SPECC1, SPEN, SPINK1, SPOP, SPRED1, SRC, SRGAP3, SRSF2, SRSF3, SS18, SS18L1, SSX1, SSX2, SSX4, STAG2, STAT3, STAT4, STAT5A, STAT5B, STAT6
19. STIL, STING1, STK11, STK40, SUFU, SUZ12, SYK, TAF1, TAF15, TAL1, TAL2, TANC1, TAP1, TAP2, TBC1D12, TBL1XR1, TBX3, TCEA1, TCF12, TCF3, TCF7L2, TCL1A, TEC, TEK, TENT5C, TERT, TET1, TET2, TFE3, TFEB, TFG, TFPT, TFRC, TGFBR1, TGFBR2, THADA, THRAP3, TIGIT, TIPARP, TLL2, TLX1, TLX3, TMEM127, TMEM30A, TMPRSS2, TNF, TNFAIP3, TNFRSF11A, TNFRSF14, TNFRSF17
20. TNFRSF9, TOP1, TOP2A, TP53, TP63, TPM1, TPM3, TPM4, TPMT, TPR, TRAF2, TRAF3, TRAF5, TRAF7, TRIM24, TRIM26, TRIM27, TRIM33, TRIP11, TRRAP, TSC1, TSC2, TSHR, TTL, TUSC3, TYK2, TYMS, TYRO3, U2AF1, U2AF2, UBE2T, UBR5, UGT1A1, UGT1A9, UMPS, USP6, VEGFA, VEGFB, VHL, VTCN1, VTI1A, WAS, WDCP, WDR90, WEE1, WIF1, WRN, WT1, WWTR1, XBP1
21. XIAP, XPA, XPC, XPO1, XRCC1, XRCC2, XRCC3, YAP1, YEATS4, YES1, YPEL5, YWHAE, YY1AP1, ZBTB16, ZFHX3, ZMYM2, ZMYM3, ZNF217, ZNF24, ZNF331, ZNF384, ZNF471, ZNF521, ZNF620, ZNF703, ZNF750, ZNRF3, ZRSR2

Category: CLINICALLY ACTIONABLE